Testosterone
Oryctolagus cuniculus, Comparative Toxicogenomics Database, MeSH D013739

Interactions in context:
- Testosterone inhibits the reaction [Dietary Fats results in increased expression of ACTA2 mRNA] (PMID 22010203)
- Testosterone inhibits the reaction [Dietary Fats results in increased expression of AR mRNA] (PMID 22010203)
- Testosterone inhibits the reaction [Dietary Fats results in increased expression of CD4 mRNA] (PMID 22010203)
- Testosterone inhibits the reaction [Dietary Fats results in increased expression of CD8A mRNA] (PMID 22010203)
- Testosterone inhibits the reaction [Dietary Fats results in increased expression of CXCL8 mRNA] (PMID 22010203)
- DHRS11 protein results in increased oxidation of Testosterone (PMID 30926317)
- Testosterone inhibits the reaction [Dietary Fats results in increased expression of ESR1 mRNA] (PMID 22010203)
- Testosterone inhibits the reaction [Dietary Fats results in increased expression of GATA3 mRNA] (PMID 22010203)
- Testosterone inhibits the reaction [Dietary Fats results in increased expression of IL1B mRNA] (PMID 22010203)
- Testosterone inhibits the reaction [Dietary Fats results in increased expression of IL6 mRNA] (PMID 22010203)
- Testosterone inhibits the reaction [Triptorelin Pamoate results in decreased expression of PDE5A mRNA] (PMID 15640438)
- Testosterone inhibits the reaction [Dietary Fats results in increased expression of PTGS2 mRNA] (PMID 22010203)
- Testosterone inhibits the reaction [Dietary Fats results in increased expression of RHOA mRNA] (PMID 22010203)
- Testosterone inhibits the reaction [Dietary Fats results in increased expression of ROCK1 mRNA] (PMID 22010203)
- Testosterone inhibits the reaction [Dietary Fats results in increased expression of RORC mRNA] (PMID 22010203)
- Testosterone inhibits the reaction [Dietary Fats results in increased expression of STEAP4 mRNA] (PMID 22010203)
- Testosterone inhibits the reaction [Dietary Fats results in increased expression of TAGLN mRNA] (PMID 22010203)
- Testosterone inhibits the reaction [Dietary Fats results in increased expression of TBX3 mRNA] (PMID 22010203)
- Testosterone inhibits the reaction [Dietary Fats results in increased expression of TGFB1 mRNA] (PMID 22010203)
- Testosterone inhibits the reaction [Dietary Fats results in increased expression of TLR2 mRNA] (PMID 22010203)
- Testosterone inhibits the reaction [Dietary Fats results in increased expression of TLR4 mRNA] (PMID 22010203)
- Testosterone inhibits the reaction [Dietary Fats results in increased expression of TNF mRNA] (PMID 22010203)

Effects on cell and tissue processes:
- [Cyclosporine results in decreased androgen metabolic process] which results in decreased hydroxylation of Testosterone, in Lacrimal Apparatus (PMID 16303967)
- [Dexamethasone results in increased androgen metabolic process] which results in increased hydroxylation of Testosterone, in Lacrimal Apparatus (PMID 16303967)
- [Ketoconazole results in decreased androgen metabolic process] which results in decreased hydroxylation of Testosterone, in Lacrimal Apparatus (PMID 16303967)
- [Tretinoin results in decreased androgen metabolic process] which results in decreased hydroxylation of Testosterone, in Lacrimal Apparatus (PMID 16303967)
- Testosterone results in decreased excitatory postsynaptic potential, in Ganglia, Sympathetic (PMID 11168845)
- [bisphenol A affects testosterone biosynthetic process] which results in increased abundance of Testosterone, in Serum (PMID 32930364)
